MNXR145416: Lactose galactohydrolase

Reaction: lactose + H2O = alpha-D-glucose + D-Galactose
Mass and charge balanced.
EC numbers: 3.2.1.108 (lactase); 3.2.1.23 (beta-galactosidase)

The same reaction in each source database:
- BiGG LCGH (Lactose galactohydrolase): D-Galactose + Alpha-D-glucose = H2O H2O + Lactose C12H22O11
